Organism: Mus musculus
Source: PhosphoSitePlus regulatory sites

Modified sites with a known effect (2):
- T12 phosphorylation: LQRVRSNtELRKEKS | function: molecular association, regulation; ubiquitination | protein binding: PARK2 (induced) | PMID 27551449
- S184 phosphorylation: HFSLRMKsTLTSRGR | process: apoptosis, induced | note: mitochondrial clustering | PMID 29054108

Protein: Hif3a (hypoxia inducible factor 3, alpha subunit)
Protein type: Transcription factor; Tumor suppressor
UniProt: Q0VBL6-2
